UMP biosynthesis via de novo pathway in Lactobacillus delbrueckii subsp. bulgaricus (strain ATCC BAA-365 / Lb-18)

Class: Pyrimidine metabolism

Member: Dihydroorotate dehydrogenase A (fumarate), gene pyrD (LBUL_1955), UniProt Q047M3, EC 1.3.98.1
  (S)-dihydroorotate + fumarate = orotate + succinate [RHEA:30059]
  Cofactors: FMN
  Location: Cytoplasm
  Function: Catalyzes the conversion of dihydroorotate to orotate with fumarate as the electron acceptor.

Sub-pathway: (S)-dihydroorotate from bicarbonate
Step 1 of 3: Carbamoyl phosphate synthase large chain, gene carB (LBUL_1950), UniProt Q047M8, EC 6.3.4.16, 6.3.5.5
  hydrogencarbonate + L-glutamine + 2 ATP + H2O = carbamoyl phosphate + L-glutamate + 2 ADP + phosphate + 2 H(+) [RHEA:18633]
  hydrogencarbonate + NH4(+) + 2 ATP = carbamoyl phosphate + 2 ADP + phosphate + 2 H(+) [RHEA:18029]
  Cofactors: Mg(2+), Mn(2+)
  Function: Large subunit of the glutamine-dependent carbamoyl phosphate synthetase (CPSase). CPSase catalyzes the formation of carbamoyl phosphate from the ammonia moiety of glutamine, carbonate, and phosphate donated by ATP, constituting the first step of 2 biosynthetic pathways, one leading to arginine and/or urea and the other to pyrimidine nucleotides. The large subunit (synthetase) binds the substrates ammonia (free or transferred from glutamine from the small subunit), hydrogencarbonate and ATP and carries out an ATP-coupled ligase reaction, activating hydrogencarbonate by forming carboxy phosphate which reacts with ammonia to form carbamoyl phosphate.
  Evidence for the pathway: by sequence model
Step 2 of 3: Aspartate carbamoyltransferase catalytic subunit, gene pyrB (LBUL_1953), UniProt Q047M5, EC 2.1.3.2
  carbamoyl phosphate + L-aspartate = N-carbamoyl-L-aspartate + phosphate + H(+) [RHEA:20013]
  Evidence for the pathway: by sequence model
Step 3 of 3: Dihydroorotase, gene pyrC (LBUL_1952), UniProt Q047M6, EC 3.5.2.3
  (S)-dihydroorotate + H2O = N-carbamoyl-L-aspartate + H(+) [RHEA:24296]
  Cofactors: Zn(2+)
  Function: Catalyzes the reversible cyclization of carbamoyl aspartate to dihydroorotate.
  Evidence for the pathway: by sequence model

Sub-pathway: UMP from orotate
Step 2 of 2: Orotidine 5'-phosphate decarboxylase, gene pyrF (LBUL_1422), UniProt Q049E0, EC 4.1.1.23
  orotidine 5'-phosphate + H(+) = UMP + CO2 [RHEA:11596]
  Function: Catalyzes the decarboxylation of orotidine 5'-monophosphate (OMP) to uridine 5'-monophosphate (UMP).
  Evidence for the pathway: by sequence model
